Caption: a) C5 and C4 pathways for the biosynthesis of 5‐ALA. The activity of GluTR is strictly regulated by feedback inhibition of the end‐product heme in E. coli. b) Self‐supplementation strategy of 5‐ALA via heterogeneous C4 pathway for the recombinant expression of holohemoproteins in E. coli host cells
Paper: Metabolic Engineering of the 5‐Aminolevulinate Biosynthetic Pathway in E. coli Improves Efficiency of Hemoprotein‐Based Biocatalysis. Shunsuke Kato, et al. Angew Chem Int Ed Engl. 2025 Aug 05;64(39). PMC12455441, F1
Pathway figure: a) C5 and C4 pathways for the biosynthesis of 5‐ALA
